Relations of Homo sapiens TMEM225 in Comparative Toxicogenomics Database, through Pathway Commons
Gene-to-gene relations here were derived automatically, often by joining two papers through a shared chemical. They need not mean that one gene acts on the other.

TMEM225 is affected by CGP 52608 [PMID 28238834]; benzo[a]pyrene [PMID 27901495]; levonorgestrel [PMID 19074003]; testosterone undecanoate [PMID 19074003].
TMEM225 is in a complex with RORA.